Data on one enzyme class from the literature (BRENDA) (part 1 of 5)
Reaction: a pyranose + acceptor = a pyranos-2-ulose (or a pyranos-3-ulose or a pyranos-2,3-diulose) + reduced acceptor
Natural substrates and products in Leucoagaricus meleagris: PDH can oxidise its substrate at the C-1, C-2 or C-3 as well as perform double oxidation at C-1,2, C-2,3 and it has no anomeric specificity. PDH does not show any detectable activity with oxygen [Zafar 2010]; 2,3-didehydro-D-glucose + 1,4-benzoquinone -> 3-dehydro-D-glucose + hydroquinone [Peterbauer 2010]; 2-dehydro-D-xylose + 1,4-benzoquinone -> 2,3-didehydro-D-xylose + hydroquinone [Peterbauer 2010]; a pyranoside + acceptor -> a 3-dehydropyranoside + reduced acceptor [Peterbauer 2010]; cellobiose + ferricenium ion -> ? + ferrocene [Peterbauer 2010]; D-fructose + ferricenium ion -> ? + ferrocene [Peterbauer 2010]; D-galactose + ferricenium ion -> ? + ferrocene [Peterbauer 2010]; D-glucose + 1,4-benzoquinone -> 2,3-didehydro-D-glucose + hydroquinone [Peterbauer 2010]; D-glucose + ferricenium ion -> 3-dehydro-D-glucose + ferrocene [Peterbauer 2010]; D-maltose + ferricenium ion -> ? + ferrocene [Peterbauer 2010]; D-mannose + ferricenium ion -> ? + ferrocene [Peterbauer 2010]; D-ribose + ferricenium ion -> ? + ferrocene [Peterbauer 2010]; D-talose + ferricenium ion -> ? + ferrocene [Peterbauer 2010]; D-xylose + 1,4-benzoquinone -> 2-dehydro-D-xylose + hydroquinone [Peterbauer 2010]; D-xylose + ferricenium ion -> ? + ferrocene [Peterbauer 2010]; L-arabinose + ferricenium ion -> ? + ferrocene [Peterbauer 2010]; L-sorbose + ferricenium ion -> ? + ferrocene [Peterbauer 2010]; lactose + acceptor -> lactobiono-1,5-lactone + 2-dehydrolactose + 2,3-didehydrolactose + reduced acceptor [Peterbauer 2010]; lactose + ferricenium ion -> ? + ferrocene [Peterbauer 2010]; maltotriose + ferricenium ion -> ? + ferrocene [Peterbauer 2010]; pyranose + acceptor -> 2,3-didehydropyranose + reduced acceptor [Peterbauer 2010]; pyranose + acceptor -> 2-dehydropyranose + reduced acceptor [Peterbauer 2010]; pyranose + acceptor -> 3-dehydropyranose + reduced acceptor [Peterbauer 2010]; pyranoside + acceptor -> 3,4-didehydropyranoside + reduced acceptor [Peterbauer 2010]; xylobiose + ferricenium ion -> ? + ferrocene [Peterbauer 2010]; D-galactose + ferrocenium ion -> 2-dehydro-D-galactose + ferrocene [Sygmund 2012]; D-glucose + 1,4-benzoquinone -> ? [Sygmund 2012]; D-glucose + 2-chloro-1,4-benzoquinone -> ? [Sygmund 2012]; D-glucose + ferrocenium ion -> 3-dehydro-D-glucose + ferrocene [Sygmund 2012, Yakovleva 2012]; D-xylose + ferrocenium ion -> ? + ferrocene [Sygmund 2012]; L-arabinose + ferrocenium ion -> ? + ferrocene [Sygmund 2012]
Natural substrates and products in Leucoagaricus meleagris: lactose + ferrocenium ion -> ? + ferrocene [Sygmund 2012]; D-glucose + acceptor -> 2,3-didehydro-D-glucose + reduced acceptor (dioxidation at C2 and C3) [Graf 2013]; a pyranoside + acceptor -> a 3-dehydropyranoside + reduced acceptor (product: 3-dehydropyranoside or 3,4-didehydropyranoside) [Tan 2013]; D-glucose + acceptor -> 2-dehydro-D-glucose + reduced acceptor (the enzyme oxidizes D-glucose at both the C2 and C3 position but the C2 position is the primary site of attack) [Tan 2013]; O2 is a poor electron acceptor [Tan 2013]; pyranose + acceptor -> 2-dehydropyranose + reduced acceptor (product: 2-dehydropyranose or 1-dehydropyranose or 3-dehydropyranose or 2,3-didehydropyranose) [Tan 2013]
Substrates and products in Leucoagaricus meleagris: alpha,alpha-trehalose + 1,4-benzoquinone -> 3,3'-didehydro-alpha,alpha-trehalose + hydroquinone (quinone-dependent PDH oxidizes alpha,alpha-trehalose at C-3 and C-3’, 5% of the activity with D-glucose; product: with 3-dehydro-alpha,alpha-trehalose as reaction intermediate) [Volc 2002]; D-glucose + 1,4-benzoquinone -> 3-dehydro-D-glucose + hydroquinone (simultaneous C-2 and C-3 oxidation of free D-glucose; product: or 2-dehydro-D-glucose) [Volc 2002]; erlose + 1,4-benzoquinone -> 3-dehydroerlose + hydroquinone (quinone-dependent PDH oxidizes erlose at exclusively C-3 of its terminal glucopyranosyl moiety, 9% of the activity with D-glucose) [Volc 2002]; melizitose + 1,4-benzoquinone -> 3-dehydromelizitose + hydroquinone (quinone-dependent PDH oxidizes melezitose exclusively at C-3 of its terminal glucopyranosyl moiety, 7% of the activity with D-glucose) [Volc 2002]; methyl-alpha-D-galactopyranoside + 1,4-benzoquinone -> methyl-alpha-3-dehydro-D-galactopyranoside + hydroquinone (formation of the C-3 carbonyl derivative, 7% of the activity with D-glucose) [Volc 2002]; methyl-alpha-D-glucopyranoside + 1,4-benzoquinone -> methyl-alpha-3-dehydro-D-glucopyranoside + hydroquinone (formation of the C-3 carbonyl derivative, 126% of the activity with D-glucose) [Volc 2002]; methyl-beta-D-glucopyranoside + 1,4-benzoquinone -> methyl-beta-3-dehydro-D-glucopyranoside + hydroquinone (formation of the C-3 carbonyl derivative, 20% of the activity with D-glucose) [Volc 2002]; extremely broad substrate tolerance [Volc 2002]; sucrose + 1,4-benzoquinone -> 3'-dehydrosucrose + hydroquinone (quinone-dependent PDH oxidizes sucrose exclusively at C-3 of its terminal glucopyranosyl moiety, 11% of the activity with D-glucose; product: oxidation of sucrose at C-3 of its terminal glucopyranosyl moiety) [Volc 2002]; 2-deoxy-D-galactose + acceptor -> ? [Tasca 2007]; 2-deoxy-D-glucose + acceptor -> ? [Tasca 2007]; beta-lactose + acceptor -> ? [Tasca 2007]; D-cellobiose + acceptor -> ? [Tasca 2007]; D-galactose + acceptor -> ? [Tasca 2007, Peterbauer 2009]; D-glucosamine + acceptor -> ? [Tasca 2007]; D-glucose + acceptor -> 3-dehydro-D-glucose + reduced acceptor [Tasca 2007, Zafar 2010]; D-maltoheptaose + acceptor -> ? [Tasca 2007]; D-maltopentaose + acceptor -> ? [Tasca 2007]; D-maltose + acceptor -> ? [Tasca 2007]; D-maltotriose + acceptor -> ? [Tasca 2007]; D-mannose + acceptor -> ? [Tasca 2007]; D-trehalose + acceptor -> ? [Tasca 2007]
Substrates and products in Leucoagaricus meleagris: D-xylose + acceptor -> ? [Tasca 2007]; L-arabinose + acceptor -> ? [Tasca 2007]; L-fucose + acceptor -> ? [Tasca 2007]; sucrose + acceptor -> ? [Tasca 2007]; cellobiose + Fe3+ -> ? [Sygmund 2008]; D-fructose + Fe3+ -> ? [Sygmund 2008]; D-galactose + benzoquinone -> 2-dehydro-D-galactose + hydroquinone (product: no 2,3-didehydro-d-galactose is detectable) [Sygmund 2008]; D-galactose + Fe3+ -> 2-dehydro-D-galactose + Fe2+ + H+ [Sygmund 2008]; D-glucose -> 3-dehydro-D-glucose + Fe2+ + H+ (pH 8.5) [Sygmund 2008]; D-glucose + 2,5-chloro-1,4-benzoquinone -> ? (pH 5) [Sygmund 2008]; D-glucose + 2,6-dichloroindophenol -> ? (pH 4) [Sygmund 2008]; D-glucose + 2-chloro-1,4-benzoquinone -> ? (pH 5) [Sygmund 2008]; D-glucose + 3,5-di-tert-butyl-1,4-benzoquinone -> ? (pH 6) [Sygmund 2008]; D-glucose + benzoquinone -> 2,3-didehydro-D-glucose + hydroquinone (pH 3) [Sygmund 2008]; D-glucose + methyl-1,4-benzoquinone -> ? (pH 8) [Sygmund 2008]; D-maltose + Fe3+ -> ? [Sygmund 2008]; D-maltotriose + Fe3+ -> ? [Sygmund 2008]; D-mannose + Fe3+ -> ? [Sygmund 2008]; D-ribose + Fe3+ -> ? [Sygmund 2008]; D-talose + Fe3+ -> ? [Sygmund 2008]; D-xylobiose + ferricenium ion <=> ? [Sygmund 2008]; D-xylose + Fe3+ -> ? [Sygmund 2008]; L-arabinose + Fe3+ -> ? [Sygmund 2008]; L-sorbose + Fe3+ -> ? [Sygmund 2008]; L-xylobiose + Fe3+ -> ? [Sygmund 2008]; lactose + Fe3+ -> ? [Sygmund 2008]; maltotriose + ferricenium ion <=> ? [Sygmund 2008]; 2-deoxy-D-galactose + acceptor -> ? (relative activity towards D-glucose (100%): 31%) [Peterbauer 2009]; 2-deoxy-D-glucose + acceptor -> ? (relative activity towards D-glucose (100%): 27%) [Peterbauer 2009]; 2-hydroxymethylphenyl-beta-D-glucopyranoside + acceptor -> ? (salicin, relative activity towards D-glucose (100%): 78%) [Peterbauer 2009]; 4-hydroxyphenyl-beta-D-glucopyranoside + acceptor -> ? (arbutin) [Peterbauer 2009]; 6-deoxy-D-glucose + acceptor -> ? (relative activity towards D-glucose (100%): 105%) [Peterbauer 2009]; a pyranoside + acceptor -> a 3,4-didehydropyranoside + reduced acceptor [Peterbauer 2009]; a pyranoside + acceptor -> a 3-dehydropyranoside + reduced acceptor [Peterbauer 2009]; alpha,alpha-trehalose + acceptor -> 3,3'-didehydro-alpha,alpha-trehalose + reduced acceptor (relative activity towards D-glucose (100%): 27%) [Peterbauer 2009]; cellobiitol + acceptor -> ? (relative activity towards D-glucose (100%): 77%) [Peterbauer 2009]; cellobiose + acceptor -> ? (relative activity towards D-glucose (100%): 70%) [Peterbauer 2009]
Substrates and products in Leucoagaricus meleagris: cellotetraose + acceptor -> ? (relative activity towards D-glucose (100%): 14%) [Peterbauer 2009]; D-allose + acceptor -> ? (relative activity towards D-glucose (100%): 15%) [Peterbauer 2009]; D-fructose + acceptor -> ? [Peterbauer 2009]; D-galactose + acceptor -> 2-dehydro-D-galactose + reduced acceptor (relative activity towards D-glucase (100%): 99%) [Peterbauer 2009]; D-glucono-1,5-lactone + acceptor -> ? (relative activity towards D-glucose (100%): 42%) [Peterbauer 2009]; D-glucose + acceptor -> ? (relative activity towards D-glucose (100%): 100%) [Peterbauer 2009]; D-gulose + acceptor -> ? (relative activity towards D-glucose (100%): 7%) [Peterbauer 2009]; D-maltose + acceptor -> ? (relative activity towards D-glucose (100%): 61%) [Peterbauer 2009]; D-mannose + acceptor -> ? (relative activity towards D-glucose (100%): 24%) [Peterbauer 2009]; D-ribose + acceptor -> ? (relative activity towards D-glucose (100%): 19%) [Peterbauer 2009]; D-ribulose + acceptor -> ? (relative activity towards D-glucose (100%): 17%) [Peterbauer 2009]; D-sorbose + acceptor -> ? [Peterbauer 2009]; D-tagatose + acceptor -> ? (relative activity towards D-glucoase (100%): 67%) [Peterbauer 2009]; D-talose + acceptor -> ? (relative activity towards D-glucose (100%): 10%) [Peterbauer 2009]; D-xylose + acceptor -> ? (relative activity towards D-glucose (100%): 113%) [Peterbauer 2009]; L-arabinose + acceptor -> ? (relative activity towards D-glucose (100%): 100%) [Peterbauer 2009]; L-fucose + acceptor -> ? (relative activity towards D-glucose (100%): 7%) [Peterbauer 2009]; L-glucose + acceptor -> ? (relative activity towards D-glucose (100%): 42%) [Peterbauer 2009]; L-sorbose + acceptor -> ? (relative activity towards D-glucose (100%): 5%) [Peterbauer 2009]; lactose + acceptor -> ? (relative activity towards D-glucose (100%): 15%) [Peterbauer 2009]; maltotetraose + acceptor -> ? (relative activity towards D-glucose (100%): 9%) [Peterbauer 2009]; maltotriose + acceptor -> ? (relative activity towards D-glucose (100%): 12%) [Peterbauer 2009]; melezitose + acceptor -> ? (relative activity towards D-glucose (100%): 13%) [Peterbauer 2009]; melibiose + acceptor -> ? (relative activity towards D-glucose (100%): 48%) [Peterbauer 2009]; methyl alpha-D-glucopyranoside + acceptor -> ? (relative activity towards D-glucose (100%): 107%) [Peterbauer 2009]; methyl alpha-D-mannopyranoside + acceptor -> ? (relative activity towards D-glucose (100%): 5%) [Peterbauer 2009]
Substrates and products in Leucoagaricus meleagris: methyl beta-D-glucopyranoside + acceptor -> ? (relative activity towards D-glucose (100%): 58%) [Peterbauer 2009]; methyl-alpha-D-galactopyranose + acceptor -> ? (relative activity towards D-glucose (100%): 17%) [Peterbauer 2009]; palatinose + acceptor -> ? (relative activity towards D-glucose (100%): 89%) [Peterbauer 2009]; pyranose + acceptor -> 2,3-didehydropyranose + reduced acceptor [Peterbauer 2009]; pyranose + acceptor -> 2-dehydropyranose + reduced acceptor [Peterbauer 2009]; pyranose + acceptor -> 3-dehydropyranose + reduced acceptor [Peterbauer 2009]; sucrose + acceptor -> 3'-dehydrosucrose + reduced acceptor (relative activity towards D-glucose (100%): 46%) [Peterbauer 2009]; xylobiose + acceptor -> ? [Peterbauer 2009]; D-galactose + ferricenium ion -> ? + ferrocene [Pisanelli 2010, Graf 2017]; D-glucose + 1,4-benzoquinone -> ? [Pisanelli 2010]; D-glucose + 2-chloro-1,4-benzoquinone -> ? [Pisanelli 2010]; D-glucose + ferricenium ion -> 3-dehydro-D-glucose + ferrocene [Pisanelli 2010]; D-xylose + ferricenium ion -> ? + ferrocene [Pisanelli 2010, Graf 2017]; L-arabinose + ferricenium ion -> ? + ferrocene [Pisanelli 2010]; lactose + ferricenium ion -> ? + ferrocene [Pisanelli 2010, Graf 2017]; 3-fluoro-3-deoxy-D-glucose + acceptor -> ? + reduced acceptor [Tan 2013]; D-glucose + ferrocenium ion -> 2-dehydro-D-glucose + ferrocene [Yakovleva 2013, Krondorfer 2014a, Gonaus 2017, Graf 2015, Krondorfer 2014b]; D-allose + ferricenium ion -> ? + ferrocene [Graf 2017]; D-glucose + 1,4-benzoquinone -> 2-dehydro-D-glucose + ? [Graf 2017, Krondorfer 2014b]; D-glucose + 2,2'-azino-bis[3-ethylbenzothiazoline]-6-sulfonic acid -> 2-dehydro-D-glucose + ? [Graf 2017]; D-glucose + 2,2'-azino-bis[3-ethylbenzothiazoline]-6-sulfonic acid -> 3-dehydro-D-glucose + ? [Graf 2017]; D-glucose + ferricenium ion -> 2-dehydro-D-glucose + ferrocene [Graf 2017, Yakovleva 2015]; D-mannose + ferricenium ion -> ? + ferrocene [Graf 2017]; maltose + ferricenium ion -> ? + ferrocene [Graf 2017]; maltotriose + ferricenium ion -> ? + ferrocene [Graf 2017]; methyl-alpha-D-glucopyranoside + ferricenium ion -> ? + ferrocene [Graf 2017]; cellobiose + 2,6-dichlorophenolindophenol -> 2-dehydro-cellobiose + reduced 2,6-dichlorophenolindophenol [Cruys-Bagger 2014]; D-glucose + 2,6-dichlorophenolindophenol -> 2-dehydro-D-glucose + reduced 2,6-dichlorophenolindophenol [Cruys-Bagger 2014, Krondorfer 2014b]; cellobiose + ferrocenium ion -> 2-dehydro-cellobiose + ferrocene [Gonaus 2017]
Substrates and products in Leucoagaricus meleagris: D-galactose + ferrocenium ion -> 2-dehydro-D-galactose + ferrocene [Gonaus 2017, Krondorfer 2014b]; D-mannose + ferrocenium ion -> 2-dehydro-D-mannose + ferrocene [Gonaus 2017]; D-glucose + acceptor -> 2-dehydro-D-glucose + reduced acceptor [Graf 2014]; D-mannose + acceptor -> 2-dehydro-D-mannose + reduced acceptor [Graf 2014]; D-glucose + O2 -> 2-dehydro-D-glucose + H2O2 [Krondorfer 2014b]; lactose + ferrocenium ion -> ? + ferrocene [Krondorfer 2014b]
Cofactors in Leucoagaricus meleagris: FAD (5 FAD covalently bound) [Sygmund 2008]; FAD [Peterbauer 2009, Zafar 2010, Graf 2013, Tan 2013, Graf 2017, Krondorfer 2014a, Cruys-Bagger 2014, Gonaus 2017, Graf 2015, Yakovleva 2015, Krondorfer 2014b]; flavin [Sygmund 2012]; FAD (the enzyme contains FAD) [Yakovleva 2012]; FAD (flavoprotein) [Peterbauer 2020]
Metals and ions in Leucoagaricus meleagris: Ag+ (37% inhibition of activity) [Sygmund 2008]; Al3+ (no activity) [Sygmund 2008]; Ca2+ (no activity) [Sygmund 2008]; Cu2+ (no activity) [Sygmund 2008]; Fe2+ (no activity) [Sygmund 2008]; Fe3+ (39% inhibition of activity) [Sygmund 2008]; Hg2+ (25% inhibition of activity) [Sygmund 2008]; Mg2+ (no activity) [Sygmund 2008]; Mn2+ (no activity) [Sygmund 2008]; Ni2+ (no activity) [Sygmund 2008]; Zn2+ (no activity) [Sygmund 2008]
Activators (+) in Leucoagaricus meleagris: NH4+ (at 0.1-1 M in 20 mM sodium phosphate buffer pH 7.0, not due to increased ionic strenth) [Sygmund 2008]
Inhibitors (-) in Leucoagaricus meleagris: alpha,alpha-dipyridyl (no activity) [Sygmund 2008]; CN- (no activity) [Sygmund 2008]; EDTA (no activity) [Sygmund 2008]; F- (no activity) [Sygmund 2008]; MoO42- (no activity) [Sygmund 2008]; NaN3 (no activity) [Sygmund 2008]; NH4+ (at 2 M in 20 mM sodium phosphate buffer pH 7.0) [Sygmund 2008]; p-hydroxymercuribenzoate (no activity) [Sygmund 2008]; Phenanthroline (no activity) [Sygmund 2008]
KM in Leucoagaricus meleagris: 0.05 mM for D-trehalose (0.1 M ethanolamine buffer at pH 9.4) [Tasca 2007]; 0.34 mM for D-maltose (0.1 M ethanolamine buffer at pH 9.4) [Tasca 2007]; 0.35 mM for sucrose (0.1 M ethanolamine buffer at pH 9.4) [Tasca 2007]; 0.51 mM for D-maltoheptaose (0.1 M ethanolamine buffer at pH 9.4) [Tasca 2007]; 0.62 mM for D-mannose (0.1 M ethanolamine buffer at pH 9.4) [Tasca 2007]; 0.64 mM for D-maltotriose (0.1 M ethanolamine buffer at pH 9.4) [Tasca 2007]; 0.64 mM for D-maltopentaose (0.1 M ethanolamine buffer at pH 9.4) [Tasca 2007]; 0.65 mM for D-glucose (0.1 M ethanolamine buffer at pH 9.4) [Tasca 2007]; 0.65 mM for 2-deoxy-D-glucose (0.1 M ethanolamine buffer at pH 9.4) [Tasca 2007]; 0.74 mM for D-glucosamine (0.1 M ethanolamine buffer at pH 9.4) [Tasca 2007]; 1.05 mM for D-cellobiose (0.1 M ethanolamine buffer at pH 9.4) [Tasca 2007]; 5.84 mM for D-xylose (0.1 M ethanolamine buffer at pH 9.4) [Tasca 2007]; 7.16 mM for D-galactose (0.1 M ethanolamine buffer at pH 9.4) [Tasca 2007]; 8.63 mM for L-arabinose (0.1 M ethanolamine buffer at pH 9.4) [Tasca 2007]; 10.84 mM for beta-lactose (0.1 M ethanolamine buffer at pH 9.4) [Tasca 2007]; 12.14 mM for 2-deoxy-D-galactose (0.1 M ethanolamine buffer at pH 9.4) [Tasca 2007]; 12.31 mM for L-fucose (0.1 M ethanolamine buffer at pH 9.4) [Tasca 2007]; 0.13 mM for Fe3+ (at 30°C with 50 mM glucose as susbtrate) [Sygmund 2008]; 0.18 mM for methyl-1,4-benzoquinone (at 30°C with 50 mM glucose as susbtrate) [Sygmund 2008]; 0.22 mM for 3,5-di-tert-butyl-1,4-benzoquinone (at 30°C with 50 mM glucose as susbtrate) [Sygmund 2008]; 0.54 mM for L-arabinose (Fe3+ as electron acceptor) [Sygmund 2008]; 0.55 mM for 2-chloro-1,4-benzoquinone (at 30°C with 50 mM glucose as susbtrate) [Sygmund 2008]; 0.82 mM for D-glucose (Fe3+ as electron acceptor) [Sygmund 2008]; 0.92 mM for 2,5-chloro-1,4-benzoquinone (at 30°C with 50 mM glucose as susbtrate) [Sygmund 2008]; 1.05 mM for D-galactose (Fe3+ as electron acceptor) [Sygmund 2008]; 1.82 mM for 1,4-benzoquinone (at 30°C with 50 mM glucose as susbtrate) [Sygmund 2008]; 1.93 mM for D-xylose (Fe3+ as electron acceptor) [Sygmund 2008]; 6.82 mM for cellobiose (Fe3+ as electron acceptor) [Sygmund 2008]; 8.61 mM for D-maltose (Fe3+ as electron acceptor) [Sygmund 2008]; 10.8 mM for D-xylobiose (Fe3+ as electron acceptor) [Sygmund 2008]; 59.7 mM for D-ribose (Fe3+ as electron acceptor) [Sygmund 2008]; 79.1 mM for D-talose (Fe3+ as electron acceptor) [Sygmund 2008]; 108 mM for D-mannose (Fe3+ as electron acceptor) [Sygmund 2008]
KM in Leucoagaricus meleagris: 134 mM for lactose (Fe3+ as electron acceptor) [Sygmund 2008]; 137 mM for L-sorbose (Fe3+ as electron acceptor) [Sygmund 2008]; 153 mM for D-fructose (Fe3+ as electron acceptor) [Sygmund 2008]; 156 mM for maltotriose (Fe3+ as electron acceptor) [Sygmund 2008]; 0.54 mM for L-arabinose (ferricenium ion as electron acceptor) [Peterbauer 2009]; 0.82 mM for D-glucose (ferricenium ion as electron acceptor) [Peterbauer 2009]; 1.05 mM for D-galactose (ferricenium ion as electron acceptor) [Peterbauer 2009]; 1.93 mM for D-xylose (ferricenium ion as electron acceptor) [Peterbauer 2009]; 6.82 mM for cellobiose (ferricenium ion as electron acceptor) [Peterbauer 2009]; 8.61 mM for D-maltose (ferricenium ion as electron acceptor) [Peterbauer 2009]; 10.8 mM for xylobiose (ferricenium ion as electron acceptor) [Peterbauer 2009]; 59.7 mM for D-ribose (ferricenium ion as electron acceptor) [Peterbauer 2009]; 79.1 mM for D-talose (ferricenium ion as electron acceptor) [Peterbauer 2009]; 108 mM for D-mannose (ferricenium ion as electron acceptor) [Peterbauer 2009]; 134 mM for lactose (ferricenium ion as electron acceptor) [Peterbauer 2009]; 137 mM for D-sorbose (ferricenium ion as electron acceptor) [Peterbauer 2009]; 153 mM for D-fructose (ferricenium ion as electron acceptor) [Peterbauer 2009]; 156 mM for maltotriose (ferricenium ion as electron acceptor) [Peterbauer 2009]; 0.13 mM for ferricenium ion (native enzyme, with 25 mM D-glucose as cosubstrate, at 30°C in phosphate buffer, pH 8.5) [Pisanelli 2010]; 0.22 mM for ferricenium ion (recombinant enzyme, with 25 mM D-glucose as cosubstrate, at 30°C in phosphate buffer, pH 8.5) [Pisanelli 2010]; 0.44 mM for L-arabinose (native enzyme, with 0.4 mM ferricenium ion as the electron acceptor, at 30°C in phosphate buffer, pH 7.5) [Pisanelli 2010]; 0.55 mM for 2-chloro-1,4-benzoquinone (native enzyme, with 25 mM D-glucose as cosubstrate, at 30°C in phosphate buffer, pH 5.0) [Pisanelli 2010]; 0.61 mM for 2-chloro-1,4-benzoquinone (recombinant enzyme, with 25 mM D-glucose as cosubstrate, at 30°C in phosphate buffer, pH 5.0) [Pisanelli 2010]; 0.74 mM for L-arabinose (recombinant enzyme, with 0.4 mM ferricenium ion as the electron acceptor, at 30°C in phosphate buffer, pH 7.5) [Pisanelli 2010]; 0.82 mM for D-glucose (native enzyme, with 0.4 mM ferricenium ion as the electron acceptor, at 30°C in phosphate buffer, pH 7.5) [Pisanelli 2010]; 0.86 mM for D-glucose (recombinant enzyme, with 0.4 mM ferricenium ion as the electron acceptor, at 30°C in phosphate buffer, pH 7.5) [Pisanelli 2010]
KM in Leucoagaricus meleagris: 1.02 mM for D-galactose (recombinant enzyme, with 0.4 mM ferricenium ion as the electron acceptor, at 30°C in phosphate buffer, pH 7.5) [Pisanelli 2010]; 1.03 mM for D-xylose (recombinant enzyme, with 0.4 mM ferricenium ion as the electron acceptor, at 30°C in phosphate buffer, pH 7.5) [Pisanelli 2010]; 1.03 mM for 1,4-benzoquinone (recombinant enzyme, with 25 mM D-glucose as cosubstrate, at 30°C in phosphate buffer, pH 2.0) [Pisanelli 2010]; 1.05 mM for D-galactose (native enzyme, with 0.4 mM ferricenium ion as the electron acceptor, at 30°C in phosphate buffer, pH 7.5) [Pisanelli 2010]; 1.82 mM for 1,4-benzoquinone (native enzyme, with 25 mM D-glucose as cosubstrate, at 30°C in phosphate buffer, pH 2.0) [Pisanelli 2010]; 1.93 mM for D-xylose (native enzyme, with 0.4 mM ferricenium ion as the electron acceptor, at 30°C in phosphate buffer, pH 7.5) [Pisanelli 2010]; 113.9 mM for lactose (recombinant enzyme, with 0.4 mM ferricenium ion as the electron acceptor, at 30°C in phosphate buffer, pH 7.5) [Pisanelli 2010]; 134 mM for lactose (native enzyme, with 0.4 mM ferricenium ion as the electron acceptor, at 30°C in phosphate buffer, pH 7.5) [Pisanelli 2010]; 0.54 mM for L-arabinose (with ferrocenium ion as cosubstrate, pH and temperature not specified in the publication) [Peterbauer 2010]; 0.82 mM for D-glucose (with ferrocenium ion as cosubstrate, pH and temperature not specified in the publication) [Peterbauer 2010]; 1.05 mM for D-galactose (with ferrocenium ion as cosubstrate, pH and temperature not specified in the publication) [Peterbauer 2010]; 1.93 mM for D-xylose (with ferrocenium ion as cosubstrate, pH and temperature not specified in the publication) [Peterbauer 2010]; 6.82 mM for cellobiose (with ferrocenium ion as cosubstrate, pH and temperature not specified in the publication) [Peterbauer 2010]; 8.61 mM for D-maltose (with ferrocenium ion as cosubstrate, pH and temperature not specified in the publication) [Peterbauer 2010]; 10.8 mM for xylobiose (with ferrocenium ion as cosubstrate, pH and temperature not specified in the publication) [Peterbauer 2010]; 59.7 mM for D-ribose (with ferrocenium ion as cosubstrate, pH and temperature not specified in the publication) [Peterbauer 2010]; 79.1 mM for D-talose (with ferrocenium ion as cosubstrate, pH and temperature not specified in the publication) [Peterbauer 2010]; 108 mM for D-mannose (with ferrocenium ion as cosubstrate, pH and temperature not specified in the publication) [Peterbauer 2010]
KM in Leucoagaricus meleagris: 134 mM for lactose (with ferrocenium ion as cosubstrate, pH and temperature not specified in the publication) [Peterbauer 2010]; 137 mM for L-sorbose (with ferrocenium ion as cosubstrate, pH and temperature not specified in the publication) [Peterbauer 2010]; 153 mM for D-fructose (with ferrocenium ion as cosubstrate, pH and temperature not specified in the publication) [Peterbauer 2010]; 156 mM for maltotriose (with ferrocenium ion as cosubstrate, pH and temperature not specified in the publication) [Peterbauer 2010]; 0.13 mM for ferrocenium ion (native enzyme, at pH 8.5 and 30°C) [Sygmund 2012]; 0.16 mM for ferrocenium ion (recombinant enzyme, at pH 8.5 and 30°C) [Sygmund 2012]; 0.49 mM for L-arabinose (using ferrocenium ion as cosubstrate, recombinant enzyme, at pH 8.5 and 30°C) [Sygmund 2012]; 0.54 mM for L-arabinose (using ferrocenium ion as cosubstrate, native enzyme, at pH 8.5 and 30°C) [Sygmund 2012]; 0.55 mM for 2-chloro-1,4-benzoquinone (native enzyme, at pH 5.0 and 30°C) [Sygmund 2012]; 0.62 mM for 2-chloro-1,4-benzoquinone (recombinant enzyme, at pH 5.0 and 30°C) [Sygmund 2012]; 0.69 mM for D-glucose (using ferrocenium ion as cosubstrate, recombinant enzyme, at pH 8.5 and 30°C) [Sygmund 2012]; 0.82 mM for D-glucose (using ferrocenium ion as cosubstrate, native enzyme, at pH 8.5 and 30°C) [Sygmund 2012]; 1.05 mM for D-galactose (using ferrocenium ion as cosubstrate, native enzyme, at pH 8.5 and 30°C) [Sygmund 2012]; 1.07 mM for D-galactose (using ferrocenium ion as cosubstrate, recombinant enzyme, at pH 8.5 and 30°C) [Sygmund 2012]; 1.38 mM for 1,4-benzoquinone (recombinant enzyme, at pH 4.0 and 30°C) [Sygmund 2012]; 1.82 mM for 1,4-benzoquinone (native enzyme, at pH 3.0 and 30°C) [Sygmund 2012]; 1.92 mM for D-xylose (using ferrocenium ion as cosubstrate, recombinant enzyme, at pH 8.5 and 30°C) [Sygmund 2012]; 1.93 mM for D-xylose (using ferrocenium ion as cosubstrate, native enzyme, at pH 8.5 and 30°C) [Sygmund 2012]; 128 mM for lactose (using ferrocenium ion as cosubstrate, recombinant enzyme, at pH 8.5 and 30°C) [Sygmund 2012]; 134 mM for lactose (using ferrocenium ion as cosubstrate, native enzyme, at pH 8.5 and 30°C) [Sygmund 2012]; 0.0103 mM for ferricenium ion (isoform PDH3, with D-glucose as cosubstrate, at pH 4.0 and 30°C) [Graf 2017]; 0.0132 mM for 2,2'-azino-bis[3-ethylbenzothiazoline]-6-sulfonic acid (isoform PDH3, with D-glucose as cosubstrate, at pH 4.0 and 30°C) [Graf 2017]; 0.0201 mM for ferricenium ion (isoform PDH2, at pH 8.5 and 30°C) [Graf 2017]
KM in Leucoagaricus meleagris: 0.0325 mM for 1,4-benzoquinone (isoform PDH2, with D-glucose as cosubstrate, at pH 4.0 and 30°C) [Graf 2017]; 0.0791 mM for 2,2'-azino-bis[3-ethylbenzothiazoline]-6-sulfonic acid (isoform PDH1, with D-glucose as cosubstrate, at pH 4.0 and 30°C) [Graf 2017]; 0.109 mM for 2,2'-azino-bis[3-ethylbenzothiazoline]-6-sulfonic acid (isoform PDH2, with D-glucose as cosubstrate, at pH 4.0 and 30°C) [Graf 2017]; 0.161 mM for ferricenium ion (isoform PDH1, with D-glucose as cosubstrate, at pH 4.0 and 30°C) [Graf 2017]; 0.53 mM for D-glucose (isoform PDH2, with ferrocenium ion as cosubstrate, at pH 7.5 and 30°C) [Graf 2017]; 0.64 mM for D-galactose (isoform PDH1, with ferrocenium ion as cosubstrate, at pH 7.5 and 30°C) [Graf 2017]; 0.66 mM for methyl-alpha-D-glucopyranoside (isoform PDH1, with ferrocenium ion as cosubstrate, at pH 7.5 and 30°C) [Graf 2017]; 0.82 mM for D-glucose (isoform PDH1, with ferrocenium ion as cosubstrate, at pH 7.5 and 30°C) [Graf 2017]; 0.95 mM for methyl-alpha-D-glucopyranoside (isoform PDH3, with ferrocenium ion as cosubstrate, at pH 7.5 and 30°C) [Graf 2017]; 1.38 mM for 1,4-benzoquinone (isoform PDH1, with D-glucose as cosubstrate, at pH 4.0 and 30°C) [Graf 2017]; 1.88 mM for 1,4-benzoquinone (isoform PDH3, with D-glucose as cosubstrate, at pH 4.0 and 30°C) [Graf 2017]; 2 mM for methyl-alpha-D-glucopyranoside (isoform PDH2, with ferrocenium ion as cosubstrate, at pH 7.5 and 30°C) [Graf 2017]; 2.22 mM for maltose (isoform PDH3, with ferrocenium ion as cosubstrate, at pH 7.5 and 30°C) [Graf 2017]; 2.39 mM for D-xylose (isoform PDH1, with ferrocenium ion as cosubstrate, at pH 7.5 and 30°C) [Graf 2017]; 3.28 mM for D-glucose (isoform PDH3, with ferrocenium ion as cosubstrate, at pH 7.5 and 30°C) [Graf 2017]; 9.34 mM for D-xylose (isoform PDH3, with ferrocenium ion as cosubstrate, at pH 7.5 and 30°C) [Graf 2017]; 10.3 mM for maltose (isoform PDH1, with ferrocenium ion as cosubstrate, at pH 7.5 and 30°C) [Graf 2017]; 11.6 mM for maltose (isoform PDH2, with ferrocenium ion as cosubstrate, at pH 7.5 and 30°C) [Graf 2017]; 17 mM for D-xylose (isoform PDH2, with ferrocenium ion as cosubstrate, at pH 7.5 and 30°C) [Graf 2017]; 18.3 mM for D-allose (isoform PDH1, with ferrocenium ion as cosubstrate, at pH 7.5 and 30°C) [Graf 2017]; 29.7 mM for D-galactose (isoform PDH3, with ferrocenium ion as cosubstrate, at pH 7.5 and 30°C) [Graf 2017]; 34.9 mM for D-mannose (isoform PDH2, with ferrocenium ion as cosubstrate, at pH 7.5 and 30°C) [Graf 2017]

Enzyme: EC 1.1.99.29: pyranose dehydrogenase (acceptor).
Class: Oxidoreductases > Acting on the CH-OH group of donors > With unknown physiological acceptors
Synonyms: dehydrogenase, pyranose 2/3-, PDH, PDH AM, PDH AX, PDH1, PDH2, PDH3, pyranose 2-dehydrogenase, pyranose 2/3-dehydrogenase, pyranose 3-dehydrogenase, pyranose dehydrogenase, pyranose dehydrogenase 1, pyranose-quinone oxidoreductase, pyranose/acceptor oxidoreductase, pyranose:acceptor oxidoreductase, pyranose:quinone acceptor 2-oxidoreductase, quinone-dependent pyranose dehydrogenase
BRENDA pathways: metabolism of disaccharids
Protein in Leucoagaricus meleagris: studied in [Volc 2002, Sedmera 2006, Tasca 2007, Sygmund 2008, Zafar 2010, Yakovleva 2012, Graf 2013, Yakovleva 2013, Krondorfer 2014a, Cruys-Bagger 2014]; pdh1 (Q3L245) [Kittl 2008, Pisanelli 2010, Peterbauer 2010, Sygmund 2012, Tan 2013, Gonaus 2017, Graf 2015, Yakovleva 2015, Graf 2014, Krondorfer 2014b]; pdh3 (Q0R4L2), pdh2 (Q3L243), pdh1 (Q3L245) [Peterbauer 2009, Peterbauer 2020]; pdh3 (Q0R4L2), pdh2 (Q3L243), pdh1 (Q3L245) (pdh3 (Q0R4L2): synonym Leucoagaricus meleagris; pdh2 (Q3L243): synonym Leucoagaricus meleagris; pdh1 (Q3L245): synonym Leucoagaricus meleagris) [Graf 2017]

References:
[Volc 2002] Volc, J.; Sedmera, P.; Halada, P.; Daniel, G.; Pøikyrlová, V.; Haltrich, D. C-3 oxidation of non-reducing sugars by a fungal pyranose dehydrogenase: spectral characterization (2002), J. Mol. Catal. B, 17, 91-100.
[Sedmera 2006] Sedmera, P.; Halada, P.; Kubatova, E.; Haltrich, D.; Prikrylova, V.; Volc, J. New biotransformations of some reducing sugars to the corresponding (di)dehydro(glycosyl) aldoses or aldonic acids using fungal pyranose dehydrogenase (2006), J. Mol. Catal. B, 41, 32-42.
[Kittl 2008] Kittl, R.; Sygmund, C.; Halada, P.; Volc, J.; Divne, C.; Haltrich, D.; Peterbauer, C.K. Molecular cloning of three pyranose dehydrogenase-encoding genes from Agaricus meleagris and analysis of their expression by real-time RT-PCR (2008), Curr. Genet., 53, 117-127.
[Tasca 2007] Tasca, F.; Timur, S.; Ludwig, R.; Haltrich, D.; Volc, J.; Antiochia, R.; Gorton, L. Amperometric biosensors for detection of sugars based on the electrical wiring of different pyranose oxidases and pyranose dehydrogenases with osmium redox polymer on graphite electrodes (2007), Electroanalysis, 19, 294-302.
[Sygmund 2008] Sygmund, C.; Kittl, R.; Volc, J.; Halada, P.; Kubatova, E.; Haltrich, D.; Peterbauer, C.K. Characterization of pyranose dehydrogenase from Agaricus meleagris and its application in the C-2 specific conversion of D-galactose (2008), J. Biotechnol., 133, 334-342.
[Peterbauer 2009] Peterbauer, C.; Volc, J. Pyranose dehydrogenases: biochemical features and perspectives of technological applications (2009), Appl. Microbiol. Biotechnol., 146, 491-499.
[Pisanelli 2010] Pisanelli, I.; Kujawa, M.; Gschnitzer, D.; Spadiut, O.; Seiboth, B.; Peterbauer, C. Heterologous expression of an Agaricus meleagris pyranose dehydrogenase-encoding gene in Aspergillus spp. and characterization of the recombinant enzyme (2010), Appl. Microbiol. Biotechnol., 86, 599-606.
[Zafar 2010] Zafar, M.N.; Tasca, F.; Boland, S.; Kujawa, M.; Patel, I.; Peterbauer, C.K.; Leech, D.; Gorton, L. Wiring of pyranose dehydrogenase with osmium polymers of different redox potentials (2010), Bioelectrochemistry, 80, 38-42.
[Peterbauer 2010] Peterbauer, C.; Volc, J. Pyranose dehydrogenases: Biochemical features and perspectives of technological applications (2010), Appl. Microbiol. Biotechnol., 85, 837-848.
[Sygmund 2012] Sygmund, C.; Gutmann, A.; Krondorfer, I.; Kujawa, M.; Glieder, A.; Pscheidt, B.; Haltrich, D.; Peterbauer, C.; Kittl, R. Simple and efficient expression of Agaricus meleagris pyranose dehydrogenase in Pichia pastoris (2012), Appl. Microbiol. Biotechnol., 94, 695-704.
[Yakovleva 2012] Yakovleva, M.; Killyéni, A.; Ortiz, R.; Schulz, C.; MacAodha, D.; Conghaile, P.; Leech, D.; Popescu, I.; Gonaus, C.; Peterbauer, C.; Gorton, L. Recombinant pyranose dehydrogenase - A versatile enzyme possessing both mediated and direct electron transfer (2012), Electrochem. Commun., 24, 120-122.
[Graf 2013] Graf, M.; Bren, U.; Haltrich, D.; Oostenbrink, C. Molecular dynamics simulations give insight into D-glucose dioxidation at C2 and C3 by Agaricus meleagris pyranose dehydrogenase (2013), J. Comput. Aided Mol. Des., 27, 295-304.
[Tan 2013] Tan, T.; Spadiut, O.; Wongnate, T.; Sucharitakul, J.; Krondorfer, I.; Sygmund, C.; Haltrich, D.; Chaiyen, P.; Peterbauer, C.; Divne, C. The 1.6 A crystal structure of pyranose dehydrogenase from Agaricus meleagris rationalizes substrate specificity and reveals a flavin intermediate (2013), PLoS ONE, 8, e53567.
[Yakovleva 2013] Yakovleva, M.E.; Killyeni, A.; Seubert, O.; O Conghaile, P.; Macaodha, D.; Leech, D.; Gonaus, C.; Popescu, I.C.; Peterbauer, C.K.; Kjellstroem, S.; Gorton, L. Further insights into the catalytical properties of deglycosylated pyranose dehydrogenase from Agaricus meleagris recombinantly expressed in Pichia pastoris (2013), Anal. Chem., 85, 9852-9858.
[Graf 2017] Graf, M.M.; Weber, S.; Kracher, D.; Kittl, R.; Sygmund, C.; Ludwig, R.; Peterbauer, C.; Haltrich, D. Characterization of three pyranose dehydrogenase isoforms from the litter-decomposing basidiomycete Leucoagaricus meleagris (syn. Agaricus meleagris) (2017), Appl. Microbiol. Biotechnol., 101, 2879-2891.
[Krondorfer 2014a] Krondorfer, I.; Brugger, D.; Paukner, R.; Scheiblbrandner, S.; Pirker, K.F.; Hofbauer, S.; Furtmueller, P.G.; Obinger, C.; Haltrich, D.; Peterbauer, C.K. Agaricus meleagris pyranose dehydrogenase: influence of covalent FAD linkage on catalysis and stability (2014), Arch. Biochem. Biophys., 558, 111-119.
[Cruys-Bagger 2014] Cruys-Bagger, N.; Badino, S.F.; Tokin, R.; Gontsarik, M.; Fathalinejad, S.; Jensen, K.; Toscano, M.D.; Sorensen, T.H.; Borch, K.; Tatsumi, H.; Vaeljamaee, P.; Westh, P. A pyranose dehydrogenase-based biosensor for kinetic analysis of enzymatic hydrolysis of cellulose by cellulases (2014), Enzyme Microb. Technol., 58-59, 68-74.
[Gonaus 2017] Gonaus, C.; Maresch, D.; Schropp, K.; O Conghaile, P.; Leech, D.; Gorton, L.; Peterbauer, C.K. Analysis of Agaricus meleagris pyranose dehydrogenase N-glycosylation sites and performance of partially non-glycosylated enzymes (2017), Enzyme Microb. Technol., 99, 57-66.
[Graf 2015] Graf, M.M.; Sucharitakul, J.; Bren, U.; Chu, D.B.; Koellensperger, G.; Hann, S.; Furtmueller, P.G.; Obinger, C.; Peterbauer, C.K.; Oostenbrink, C.; Chaiyen, P.; Haltrich, D. Reaction of pyranose dehydrogenase from Agaricus meleagris with its carbohydrate substrates (2015), FEBS J., 282, 4218-4241.
[Yakovleva 2015] Yakovleva, M.E.; Gonaus, C.; Schropp, K.; OConghaile, P.; Leech, D.; Peterbauer, C.K.; Gorton, L. Engineering of pyranose dehydrogenase for application to enzymatic anodes in biofuel cells (2015), Phys. Chem. Chem. Phys., 17, 9074-9081.
[Graf 2014] Graf, M.M.; Zhixiong, L.; Bren, U.; Haltrich, D.; van Gunsteren, W.F.; Oostenbrink, C. Pyranose dehydrogenase ligand promiscuity: a generalized approach to simulate monosaccharide solvation, binding, and product formation (2014), PLoS Comput. Biol., 10, e1003995.
[Krondorfer 2014b] Krondorfer, I.; Lipp, K.; Brugger, D.; Staudigl, P.; Sygmund, C.; Haltrich, D.; Peterbauer, C.K. Engineering of pyranose dehydrogenase for increased oxygen reactivity (2014), PLoS ONE, 9, e91145.
[Peterbauer 2020] Peterbauer, C.K. Pyranose dehydrogenases Rare enzymes for electrochemistry and biocatalysis (2020), Bioelectrochemistry, 132, 107399 .